SRRM5 (Homo sapiens): relations recorded in Comparative Toxicogenomics Database

SRRM5 is affected by CH-223191 [PMID 29704546]; N(alpha)-methyl-L-tryptophan [PMID 31054353]; sunitinib [PMID 31533062].